Altered, Redox Homeostasis leads to Mitochondrial electron transport chain, disrupted
Key event relationship 3454, AOP-Wiki
Upstream event: Altered, Redox Homeostasis
Downstream event: Mitochondrial electron transport chain, disrupted

Part of:
- DBDPE-induced inhibition of mitochondrial complex Ⅰ leading to population decline via neurotoxicity and metabotoxicity. (AOP 564)